Validation of Urinary Charged Metabolite Profiles in Colorectal Cancer Using Capillary Electrophoresis-Mass Spectrometry
Validation of Urinary Charged Metabolite Profiles in Colorectal Cancer Using Capillary Electrophoresis-Mass Spectrometry. Toru Sakurai, et al. Metabolites. 2022 Jan;12(1):59. PMC8779129, F6

Comparison of metabolite concentrations between HC vs. AD + CRC in the TCA cycle, glutamine pathway, urea cycle, and polyamine pathways. The datasets include both data 1 and data 2. ** p < 0.01, *** p < 0.001, and **** p < 0.0001 (Mann–Whitney U test). ”ND” is “No Data”.
